The Plastid Outer Envelope Porin of 37 kDa (OEP37) Family (TC 1.B.47)

Transporter Classification Database family. Class 1: Channels/Pores; subclass 1.B: β-Barrel Porins. Superfamily: Outer Membrane Pore-forming Protein III (OMPP-III) Superfamily. 3 transport systems.

1.B.47.1.1  Chloroplast outer envelope protein 37, Oep37
  Example: PlantsOep37 of Pisum sativum (CAB50915)
  Substrates: cation
  Protein: OEP37 (Q4LDF9) - Outer envelope pore protein 37, chloroplastic - Pisum sativum (Garden pea) (Lathyrus oleraceus) - 1 TMS - Cell membrane / Multi-pass membrane protein

1.B.47.1.2  Chloroplast outer envelope protein 37, Oep37 (Goetze et al. 2006; Ulrich et al. 2012).
  Example: Oep37 of Arabidopsis thaliana [Plants]
  Substrates: cation
  Protein: OEP37 (O80565) - Outer envelope pore protein 37, chloroplastic - Arabidopsis thaliana (Mouse-ear cress) - 1 TMS - Plastid / Multi-pass membrane protein

1.B.47.1.3  Chloroplast outer envelope protein 37, Oep37
  Example: Oep37 of Hordeum vulgare (barley) [Plants]
  Substrates: cation
  Protein: F2DCY3 - Predicted protein - Hordeum vulgare var. distichum (Two-rowed barley) - 1 TMS